Network: IAV NS1 to NLRP3 inflammasome signaling pathway
KEGG network element N00743, Homo sapiens
Type: Pathogen

## Definition
NS1 -| (NLRP3+PYCARD)

## Steps
1) NS1 inhibits (NLRP3+PYCARD).

## Perturbants
  K19396 (NS1)  NS1; Influenza A virus non-structural protein 1

## Genes
  NLRP3; NLR family pyrin domain containing 3 (GeneID 114548)
  PYCARD; PYD and CARD domain containing (GeneID 29108)

## Network maps
  NLR signaling (nt06521)
  Influenza A virus (IAV) (nt06170)

## Pathways
  Influenza A (hsa05164)

## Diseases
  Influenza (H00398)

## References
  Chung WC et al. Influenza A Virus NS1 Protein Inhibits the NLRP3 Inflammasome. PLoS One 10:e0126456 (2015) doi:10.1371/journal.pone.0126456
  Moriyama M et al. The RNA- and TRIM25-Binding Domains of Influenza Virus NS1 Protein Are Essential for Suppression of NLRP3 Inflammasome-Mediated Interleukin-1beta Secretion. J Virol 90:4105-4114 (2016) doi:10.1128/JVI.00120-16
